hsa-miR-4423-5p
Mus musculus, miRTarBase

Content: experimentally tested microRNA to target interactions; genes are those of the organism named

Weak evidence from HITS-CLIP聽, PMID 24038734 (2):
- Vmp1 (vacuole membrane protein 1)
- Osbpl10 (oxysterol binding protein-like 10)
